Caption: Melatonin receptor signaling pathways. (A) Both melatonin receptors MT1 and MT2 trigger toxin-sensitive Gαi and -insensitive Gq proteins, decreasing cAMP levels, protein kinase A (PKA) signaling, and CREB phosphorylation. The MT1 receptor also stimulates Gβγ-dependent PI3K/Akt and PKC/ERK pathways, in addition to activating the Gq-dependent PLC pathway and increasing intracellular levels of Ca2+. Moreover, MT1 mediates the activation of K+ channels (Kir3) and Ca2+ channels (Cav2.2). The MT2 receptor also stimulates Gαi-dependent PKC/ERK signaling and decreases intracellular cGMP levels. (B) Melatonin receptor homodimer and heterodimer signaling. MT1/MT1 homodimers mediate intracellular signaling mainly via the Gi pathway rather than the Gq pathway, while MT2/MT2 homodimers signal exclusively via the Gi-dependent pathway. MT1/MT2 heterodimers mainly trigger Gq activation rather than Gi signal. The formation of the MT1/GPR50 dimer prevents the binding of MT1 to melatonin and blocks Gi signaling. The MT2/5-HT2c heterodimer stimulates 5-HT2C-mediated Gq signaling through MT2 transactivation. Kir3, G-protein-coupled inwardly rectifying potassium channel; Cav2.2, voltage-gated calcium channel; CREB, cAMP-responsive element binding; sGC, soluble GC.
Paper: Melatonin Receptors: A Key Mediator in Animal Reproduction. Yuan Gao, et al. Vet Sci. 2022 Jul;9(7):309. PMC9320721, F2
Pathway figure: Melatonin Receptors: A Key Mediator in Animal Reproduction
